One subsystem of iAM_Pk459, a genome-scale metabolic model of Plasmodium knowlesi strain H: 8 reactions and 5 genes.
The model file names no subsystems; reactions are grouped by the subsystem or pathway that their identifiers have in BiGG, VMH, KEGG or MetaCyc, so a group may be only a fragment of its pathway.

- Farnesyl diphosphate + H2O + Protoheme → Heme O + Diphosphate in the mitochondria. Heme O synthase  mitochondrial (EC 2.5.1.-), encoded by PKNH_1013800.
- Heme O + NADH + O2 → H2O + Heme A + NAD+ in the mitochondria. Heme O monooxygenase  mitochondrial, encoded by PKNH_0421600.
- 2 5-Amino-4-oxopentanoate → 2 H2O + H+ + Porphobilinogen in the chloroplast. Porphobilinogen synthase (EC 4.2.1.24), encoded by PKNH_1242100.
- H2O + 4 Porphobilinogen → Hydroxymethylbilane + 4 Ammonium in the chloroplast. Porphobilinogen deaminase (EC 2.5.1.61, 4.3.1.8), encoded by PKNH_1309500.
- Hydroxymethylbilane → H2O + Uroporphyrinogen I in the chloroplast. Uroporphyrinogen I synthase, no gene assigned.
- 4 H+ + Uroporphyrinogen I → 4 CO2 + Coproporphyrinogen I in the chloroplast. Uroporphyrinogen decarboxylase (uroporphyrinogen I) (EC 4.1.1.37), encoded by PKNH_1143000.
- Hydroxymethylbilane → H2O + Uroporphyrinogen III in the chloroplast. Uroporphyrinogen III synthase (EC 4.2.1.75), encoded by PKNH_1309500.
- 4 H+ + Uroporphyrinogen III → 4 CO2 + Coproporphyrinogen III in the chloroplast. Uroporphyrinogen decarboxylase (uroporphyrinogen III) (EC 4.1.1.37), encoded by PKNH_1143000.

Genes: PKNH_0421600, PKNH_1013800, PKNH_1309500, PKNH_1242100, PKNH_1143000

Subsystem: Porphyrin and chlorophyll metabolism